Pathway figure: Metabolism of adenosine
Paper: Adenosine Receptors and Asthma. Constance N. Wilson, et al. Handb Exp Pharmacol. ;(193):10.1007/978-3-540-89615-9_11. PMC3836209, F1
Possible Homo sapiens genes, matched automatically to the figure's text: PNP, ADA, AR

Caption: Metabolism of adenosine. Adenosine is generated mainly by two enzymatic systems: intra/extracellularly localized nucleotidases and cytoplasmic S-adenosylhomocysteine hydrolase (SAHH). In response to hypoxia/cellular damage or other stressful/inflammatory stimuli, ATP is rapidly dephosphorylated by combined effects of adenylate cyclase (AC), phosphodiesterases (PDE) and nucleotidases to form intra/extracellular adenosine. Ecto-5′-nucleotidase (ecto-5′-NT) is one such enzyme that plays an important role in regulating local adenosine production for receptor signaling. Extracellular adenosine can interact with adenosine receptors (AR) that are coupled to heterotrimeric G proteins, which, in turn, couple AR activation to various effector molecules that can regulate second-messenger systems to influence cell and tissue function. Adenosine can also be deaminated to inosine by adenosine deaminase (ADA) that can exist intra- or extracellularly, or it can be transported into and out of the cells via membrane-associated nucleoside transporters. Intracellular adenosine is generated from the dephosphorylation of AMP by a cytosolic form of nucleotidase (cyto-5′-NT) or the hydrolysis of S-adenosylhomocysteine by SAHH. Adenosine can also be phosphorylated back to AMP by adenosine kinase (AK). AMP can also be directly deaminated to inosine monophosphate (IMP) by AMP deaminase. The reaction of phosphorylation predominates when adenosine occurs at a low physiological concentration (<1 µM), whereas ADA is activated at higher concentrations of the substrate (>10 µM). Hypoxanthine is formed after the removal of ribose from inosine by the actions of purine nucleoside phosphorylase (PNP) PNP has only negligible activity towards adenosine and degrades mainly inosine. Hypoxanthine can be salvaged back to IMP by hypoxanthine phosphoribosyltransferase (HPRT), which is again converted to AMP through the purine nucleotide cycle (PNC). Hypoxanthine can also enter the xanthine oxidase (XO) pathway to form xanthine and uric acid sequentially as byproducts
